Organism: Bacillus subtilis (strain 168)

Member: Probable murein peptide carboxypeptidase, gene ykfA (BSU12970), UniProt O34851, EC 3.4.16.-
  Location: Cytoplasm
  Function: May be involved in the degradation of peptidoglycan by catalyzing the cleavage of the terminal D-alanine residue from cytoplasmic murein peptides.
Member: L-Ala-D/L-Glu epimerase, gene ykfB (BSU12980), UniProt O34508, EC 5.1.1.20
  L-alanyl-L-glutamate = L-alanyl-D-glutamate [RHEA:28394] PMID:11747447
  Cofactors: Mg(2+)
  Function: Catalyzes the epimerization of L-Ala-D-Glu to L-Ala-L-Glu and has probably a role in the metabolism of the murein peptide, of which L-Ala-D-Glu is a component. Is also able to catalyze the reverse reaction and the epimerization of the other Ala-X dipeptides L-Ala-L-Asp, L-Ala-L-Leu, L-Ala-L-Met, and L-Ala-L-Ser. Is not able to epimerize other L-Ala-X dipeptides. Is also active with L-Ser-L-Glu and, oddly, L-Pro-L-Glu, but not with L-Glu-L-Glu, L-Lys-L-Glu, L-Lys-L-Ala, or D-Ala-D-Ala.
Member: Gamma-D-glutamyl-L-lysine dipeptidyl-peptidase, gene ykfC (BSU12990), UniProt O35010, EC 3.4.14.13
  The enzyme releases L-Ala-gamma-D-Glu dipeptides from cell wall peptides via cleavage of an L-Ala-gamma-D-Glu-|-L-Lys bond. PMID:11747447
  Evidence for the pathway: curator inference (PMID:11747447)

Pathway: peptidoglycan degradation (cell wall degradation) in Bacillus subtilis (strain 168).
